Oosp1 (MGI:MGI:2149290)
Organism: Mus musculus
Type: Gene Ontology causal activity model

Annotated activities:
- Oosp1 acts causally upstream of or within blastocyst development [genetic interaction: PMID 32231122]
- Oosp1 has no recorded molecular function [no data found: GO_REF:0000015]
- Oosp1 acts causally upstream of or within in utero embryonic development (results in developmental progression of compacted morula) [genetic interaction: PMID 32231122]
Other statements:
- Oosp1 (located in extracellular region) [author statement supported by traceable reference: PMID 11747200]